# Peptidyl-prolyl cis-trans isomerase FKBP8 (gene FKBP8, UniProt Q14318, HMDBP07687, locus 19p12); also called 38 kDa FK506-binding protein, 38 kDa FKBP, FK506-binding protein 8, FKBP-38, FKBP-8, FKBPR38, PPIase FKBP8, Rotamase, hFKBP38

Organism: Homo sapiens
EC: 5.2.1.8
Location: Mitochondrion membrane; Cytoplasmic side; Single-pass membrane protein
General function: Involved in protein folding
Specific function: Constitutively inactive PPiase, which becomes active when bound to calmodulin and calcium. Seems to act as a chaperone for BCL2, targets it to the mitochondria and modulates its phosphorylation state. The BCL2/FKBP8/calmodulin/calcium complex probably interferes with the binding of BCL2 to its targets. The active form of FKBP8 may therefore play a role in the regulation of apoptosis
Domains: TPR_1 (PF00515), FKBP_C (PF00254)

## Associated metabolites
Calcium

## Gene Ontology
Function: binding
Process: metabolic process; protein metabolic process; cellular protein metabolic process; protein folding; macromolecule metabolic process

## References
PMID 15489334, PMID 15592455, PMID 19608861, PMID 17974005, PMID 15057824, PMID 15733859, PMID 17090549, PMID 12510191, PMID 15105374, PMID 7543869, PMID 16176796, PMID 15990872, PMID 15757646, PMID 16844119, PMID 16604427